DPH5: pathway-derived functional interactions
Reactome functional interaction network. Organism: Homo sapiens.

DPH5 acts on [catalysis] EEF2.